Pathway: sulfatase oxidation
Organism: Thermomonospora curvata (strain ATCC 19995 / DSM 43183 / JCM 3096 / KCTC 9072 / NBRC 15933 / NCIMB 10081 / Henssen B9)

Class: Protein modification

Member: Formylglycine-generating enzyme, gene Tcur_4811, UniProt D1A7C3, EC 1.8.3.7
  L-cysteinyl-[sulfatase] + 2 a thiol + O2 = an organic disulfide + 3-oxo-L-alanyl-[sulfatase] + hydrogen sulfide + H2O + H(+) [RHEA:51152] PMID:26403223, PMID:27862795
  Cofactors: Cu(+)
  Evidence for the pathway: experimental (PMID:26403223, PMID:27862795)
